PGF2a (made or released through Prxl2b)
Organism: Mus musculus

Receptors in cell-cell communication lists:
- Ptgfr (Prostaglandin F2-alpha receptor): listed by CellChatDB v2; Prostaglandin signalling; non-protein signaling; PMID 34949672, 21508345